(3R)-1,4-thiomorpholine-3-carboxylate (cpd39516) in ModelSEED biochemistry

formula C5H9NO2S, charge 0; SMILES O=C([O-])[C@@H]1CSCC[NH2+]1; InChIKey JOKIQGQOKXGHDV-BYPYZUCNSA-N

ChEBI 176873

Consumed in:
- NADP + (3R)-1,4-thiomorpholine-3-carboxylate <=> NADPH + 2 H+ + 3,4-Dehydrothiomorpholine-3-carboxylate (rxn48759)
- NAD + (3R)-1,4-thiomorpholine-3-carboxylate <=> NADH + 2 H+ + 3,4-Dehydrothiomorpholine-3-carboxylate (rxn48760)